Text mining of the figure suggests these Homo sapiens genes: BMP6, SMURF1, PSMD14, SMAD5, SMAD1, SMAD4
Text mining of the figure suggests these Mus musculus genes: Bmp6, Smurf1, Psmd14, Smad5, Smad1, Smad4

Caption: Schematic representation of the proposed mechanism of BMP6 signaling pathway regulated by PSMD14-ALK2 axis in colorectal cancers. ALK2 type I receptor is polyubiquitinated by E3 ligase Smurf1 and subsequently degraded in the absence of BMP6. Upon treatment of BMP6, PSMD14 binds to ALK2 protein and deubiquitinates the K48-linked polyubiquitin chains of ALK2 protein, resulting in the increase of ALK2 stability and thus leads to the initiation of BMP6 signaling pathway. This initiation of BMP6 signaling pathway facilitates tumor growth, cancer stemness and chemoresistance in colorectal cancers.
Paper: The deubiquitinating enzyme PSMD14 facilitates tumor growth and chemoresistance through stabilizing the ALK2 receptor in the initiation of BMP6 signaling pathway. Dongyeob Seo, et al. EBioMedicine. 2019 Nov;49:55-71. PMC7113187, F8
Pathway figure: Proposed mechanism of BMP6 signaling pathway regulated by PSMD14-ALK2 axis in colorectal cancers
